Beneficial effect of RC on hepatic glucose and lipid metabolism signalling pathways
Treatment of NASH with Antioxidant Therapy: Beneficial Effect of Red Cabbage on Type 2 Diabetic Rats. Stéphanie Dal, et al. Oxid Med Cell Longev. 2018;2018:7019573. PMC6186311, F5

Beneficial effect of RC on hepatic glucose and lipid metabolism signalling pathways. RC prevents hepatic damages associated to NAFLD through different mechanisms: (a) promotes oxidative balance: ROS, prooxidant p22phox, Erk1/2, and Nrf2 degradation inhibitions; (b) improves insulin sensitivity: inhibits IRS1Ser-phosphorylation; (c) normalises SIRT1 levels and promotes its beneficial effects; (d) NF-κB and inflammatory pathway attenuation; (e) increases β-fatty acid oxidation and gluconeogenesis: PPARα stimulation, PPARγ, and adipogenesis inhibitions; (f) reduces de novo lipogenesis: maintains SREPB1c, ChREBP, and SREPB2 physiological levels, decreases hepatic triglycerides and cholesterol; (g) increases glycogenogenesis rate: GS expression normalisation; (h) ameliorates plasma adipokine and lipid contents. u: ubiquitin; ---: interpathway interactions; →: stimulatory activity; ┤: inhibitory activity; X: suppression.

Possible Homo sapiens genes, matched automatically to the figure's text: TG, CAT, PPARA
Possible Mus musculus genes, matched automatically to the figure's text: Tg, Irs1, Cat, gs, Gs, Ppara
